References for The Fullerene Film Nanoporous Amorphous Carbon Monolayer (FFF) Family (TC 1.D.245)
============================================================

He, M., Y. Ding, and X. Liu. (2023). Nanoporous Amorphous Carbon Monolayer Derived from Fullerene Film. Adv Sci (Weinh) e2308187. [Epub: Ahead of Print]